MNXR123039: 4-chloro-2-methylphenol hydroxylase

Reaction: 2-methyl-4-chlorophenol + H(+) + O2 + NADPH = NADP(+) + 5-chloro-3-methylcatechol + H2O
Mass and charge balanced.
EC numbers: 1.14.13.20 (2,4-dichlorophenol 6-monooxygenase)

The same reaction in each source database:
- MetaCyc RXN-9866: 2-methyl-4-chlorophenol + dioxygen + NADPH + H+ => 5-chloro-3-methylcatechol + H2O + NADP+
- ModelSEED rxn25897 (4-chloro-2-methylphenol hydroxylase; 4-chloro-2-methylphenol 6-monooxygenase; RXN-9866.c): NADPH + O2 + H+ + 4-Chloro-2-methylphenol = H2O + NADP + 5-Chloro-3-methylcatechol
